Curated chemical-gene interactions, Comparative Toxicogenomics Database
Organism: Mus musculus

The compound results in decreased activity of protein:
- Ache (PMID 15679473)

The compound results in decreased susceptibility to protein:
- Il2 (PMID 8349949)

Effects on cell and tissue processes:
- the compound affects bone growth, in Lumbar Vertebrae (PMID 32360284)
- the compound results in decreased bone trabecula formation, in Femur, Epiphyses (PMID 32360284)
- the compound results in decreased bone trabecula formation, in Tibia, Epiphyses (PMID 32360284)
- the compound results in decreased osteoblast differentiation, in Cancellous Bone (PMID 32360284)
- the compound results in increased osteoclast differentiation, in Cancellous Bone (PMID 32360284)
- the compound results in increased osteoclast differentiation, in Bone Marrow Cells, Cells, Cultured (PMID 32360284)

Compound: Monocrotophos (MeSH D008999)
